Possible Homo sapiens genes, matched automatically to the figure's text: KEAP1, SON, MAF, CAT, NQO1

Caption: The pathogenesis of neurodegenerative diseases is significantly associated with oxidative stress. Increased oxidative stress is also associated with neuronal cell death during the pathogenesis of multiple chronic neurodegenerative diseases, including Alzheimer's disease (AD), Parkinson's disease (PD), Huntington's disease (HD), and amyotrophic lateral sclerosis (ALS). It was found that the Nrf2/ARE pathway protects against neurodegeneration [,] as mentioned previously. Figure demonstrates that PD may result from apoptosis of neuronal cells and death of Nigral cells induced via ROS. Increases in ROS result in mitochondrial dysfunction and neuro-inflammation, a common denominator of PD. On the other hand, Nrf2 acts as an emerging target to counteract mitochondrial dysfunction and inflammation. Nrf2 activates the antioxidant response element (ARE) pathway, including a battery of cytoprotective genes, such as antioxidants and anti-inflammatory genes, and several transcription factors involved in mitochondrial biogenesis [].
Paper: Mechanisms of Action Involved in Ozone Therapy: Is healing induced via a mild oxidative stress?. Masaru Sagai, et al. Med Gas Res. 2011;1:29-29. PMC3298518, F2
Pathway figure: Pathogenesis of neurodegenerative diseases is significantly associated with oxidative stress
